MNXR150790: reaction in the MetaNetX namespace

Reaction: glycyrrhetinate (MNXM1365666) + an oxidized flavin (MNXM729100) + H2O (WATER) = a reduced flavin (MNXM728238) + O2 (MNXM735438) + glycyrrhetaldehyde (MNXM741709)
Not balanced or not checked.
Compounds:
- glycyrrhetinate (MNXM1365666; chebi:17573), C30H45O4, charge -1, SMILES CC1(C)[C@@H](O)CC[C@]2(C)[C@H]3C(=O)C=C4[C@@H]5C[C@@](C)(C(=O)[O-])CC[C@]5(C)CC[C@@]4(C)[C@]3(C)CC[C@@H]12
- an oxidized flavin (MNXM729100; chebi:60531), C12H8N4O2*, charge -1, SMILES [*]N1C2=CC(C)=C(C)C=C2N=C2C(=O)[N-]C(=O)N=C21
- H2O (WATER; mnx:WATER), H2O, charge 0, SMILES [H]O[H]
- a reduced flavin (MNXM728238; chebi:62787), C12H11N4O2*, charge 0, SMILES [*]N1C2=CC(C)=C(C)C=C2NC2=C1NC(=O)NC2=O
- O2 (MNXM735438; chebi:15379), O2, charge 0, SMILES O=O
- glycyrrhetaldehyde (MNXM741709; metacycM:CPD-14485), C30H46O3, charge 0, SMILES CC1(C)C2CC[C@]3(C)C(C(=O)C=C4[C@@H]5C[C@@](C)(C=O)CC[C@]5(C)CC[C@]43C)[C@@]2(C)CC[C@@H]1O

The same reaction in each source database:
- MetaCyc RXN-13494: glycyrrhetaldehyde + a reduced [NADPH-hemoprotein reductase] + dioxygen => glycyrrhetinate + an oxidized [NADPH-hemoprotein reductase] + H2O + H+
